Pathway figure: Metabolism of myo-Inositol by Legionella pneumophila Promotes Infection of Amoebae and Macrophages
Paper: Metabolism of myo-Inositol by Legionella pneumophila Promotes Infection of Amoebae and Macrophages. Christian Manske, et al. Appl Environ Microbiol. 2016 Aug 15;82(16):5000-5014. PMC4968532, F1

Caption: The L. pneumophila iol operon and pathway of myo-inositol catabolism. (A) The L. pneumophila lpg1653 to lpg1649 gene cluster forms the iol operon that contains five genes predicted to be involved in the metabolism of myo-inositol. The genes encode the putative inositol transporter IolT and the inositol catabolism enzymes IolG, IolCB, IolD, and IolE. The arrangement of the B. subtilis iol genes is shown for comparison. (B) For catabolism, inositol is taken up through the transporter IolT and oxidized to 2-keto-myo-inositol catalyzed by the inositol-2-dehydrogenase IolG. The dehydratase IolE produces 3,5/4-trihydroxy-cyclohexane-1,2-dione, which is linearized to 5-deoxy-gluconate catalyzed by the hydrolase IolD. IolB and IolC catalyze an isomerization and phosphorylation, yielding 2-deoxy-5-keto-d-gluconate and the central intermediate 2-deoxy-5-keto-d-gluconate-6-phosphate, respectively, which in B. subtilis and S. enterica are cleaved by the bisphosphate aldolase IolJ, yielding dihydroxyacetone phosphate and malonate semialdehyde. Malonate semialdehyde is converted into acetyl-CoA by the decarboxylating malonate-semialdehyde dehydrogenase IolA. The scheme is adapted from Yoshida et al. () and Kröger and Fuchs (). TCA, tricarboxylic acid cycle.
